Organism: Homo sapiens

Regulation collected from pathway and interaction resources:
1. MUSK (Muscle, skeletal receptor tyrosine-protein kinase) activates [this gene product] [HPRD, SIGNOR; PMID 16794080, 16917026, 20603078]
2. AR (Androgen receptor) regulates transcription of [this gene product] [HTRIdb; PMID 20610535]
3. SP1 (Transcription factor Sp1) induces transcription of [this gene product] [ENCODE-distal, ExTRI, NTNU.Curated; PMID 21504746]
4. Phosphorylation at Tyr395 by MUSK [SIGNOR; PMID 20603078]
5. Phosphorylation at Tyr405 by MUSK [SIGNOR; PMID 20603078]

Intercellular roles and location: intracellular, plasma membrane
SignaLink pathways: Receptor tyrosine kinase

Target: DOK7
Identifier: Q18PE1
Protein name: Protein Dok-7